Pathway figure: Proposed BMAL1-dependent regulation of the BMP pathway and mechanisms underlying metabolic dysfunction in Bmal1-knockout mice
Paper: Dual roles of circadian clock proteins in development and adult homeostasis. Matthew Choi, et al. NPJ Biol Timing Sleep. 2026;3(NA). PMC12789013, F2
Automatic matches of the figure's words to Homo sapiens gene names (unchecked): BMAL1, BMP2, SMAD1, SMAD3, SMAD4, SNAP25, VAMP2, UCP2, SIRT1

Caption: a Proposed model for BMAL1-dependent regulation of the BMP pathway. Under normal conditions, BMAL1 binds the Bmp2 promoter and suppresses BMP2 ligand expression23. Loss of BMAL1 upregulates BMP2, leading to enhanced phosphorylation of downstream SMAD1/3 effectors17,23. Together, these changes induce osteogenic genes, impacting differentiation in osteoblasts and osteoclasts15–17,23 and inciting cartilage degeneration18–20 due to ectopic ossification in joints. b Proposed mechanisms contributing to diabetic phenotypes in BMAL1-KO mice: 1) BMAL1 loss disrupts the rhythmic transcriptional regulation of late exocytic machinery in pancreatic β-cells, impairing the stimulus-coupled fusion and release of insulin-containing vesicles25,29. 2) Upregulation of UCP2 transmembrane proteins in pancreatic β-cells lacking BMAL1, which impairs the H⁺ electrochemical gradient, disrupts mitochondrial ATP production, and thus insulin secretion27. 3) BMAL1 loss decreases transcription of SIRT1 and GLUT4 in skeletal muscle, reducing insulin sensitivity and impairing glucose uptake30,31,33. Created with BioRender.com
